MNXR143978: UDP glucoseergosterol glucosyltransferase

Reaction: UDP (MNXM1102128) + ergosteryl 3-beta-D-glucoside (MNXM1106968) + H(+) (MNXM1) = UDP-alpha-D-glucose (MNXM1364019) + ergosterol (MNXM741449)
Mass and charge balanced.
EC numbers: 2.4.1.173 (sterol 3beta-glucosyltransferase)

The same reaction in each source database:
- BiGG ERGSTGLCT (UDP glucoseergosterol glucosyltransferase): H+ + UDP C9H11N2O12P2 + Ergosterol 3 beta D glucoside C34H54O6 = UDPglucose + Ergosterol C28H44O
- MetaCyc RXN-16975: UDP-alpha-D-glucose + ergosterol => ergosterol 3-O-beta-D-glucoside + UDP + H+
- Rhea 61836: ergosterol + UDP-alpha-D-glucose = ergosteryl 3-beta-D-glucoside + UDP + H(+)
- SABIO-RK 10316: UDPglucose + Ergosterol = UDP + Ergosterol 3beta-D-glucoside
- ModelSEED rxn13260 (UDP-glucose:ergosterol glucosyltransferase; ERGSTGLCT): UDP-glucose + Ergosterol = UDP + ergosterol 3-beta-D-glucoside
- ModelSEED rxn48272: UDP-glucose + Ergosterol = UDP + O-glucosyl-ergosterol
